Nutrient-induced cell proliferation in the crypt
Nutrient-induced intestinal adaption and its effect in obesity. Megan J. Dailey. Physiol Behav. ;0:74-78. PMC4182169, F2

Nutrient-induced cell proliferation in the crypt. Nutrients or other secondary factors to diet may directly affect cell proliferation through the canonical Wnt/β-catenin pathway in Lgr5 stem cells or progenitor cells. Glucose has been shown to increase β-catenin through cAMP/PKA pathway and increase β-catenin translocation to the nucleus in other stem cells (see section 3.2). Fatty acids have been shown to increase Wnt ligand availability (see section 3.2). Solid arrows indicate research has documented these signaling mechanism in other stem cell populations. Dashed arrows indicate that there is no current data to support a direct role of nutrients in cell proliferation in progenitor or Bmi1 cells.

Possible Homo sapiens genes, matched automatically to the figure's text: CTNNB1, BMI1, LGR5
